# phenol beta-glucosyltransferase (3-hydroxy-3-methylglutaryl-CoA transporter, ?, UniProt Z0Z000)

Organism: not recorded

## Reactions catalysed
2-Naphthol + Uridine diphosphate glucose => 2-naphthol glucoside + Uridine 5'-diphosphate + Hydrogen Ion
1-Naphthol + Uridine diphosphate glucose => 1-naphthol glucoside + Uridine 5'-diphosphate + Hydrogen Ion

## Function
3-hydroxy-3-methylglutaryl-CoA transporter is a predicted transporter localized to the mitochondria inner membrane that is theorized to import 3-hydroxy-3-methylglutaryl-CoA into the mitochondrial matrix from the cytosol.